APG7, ubiquitin-like modifier-activating enzyme atg7 (Arabidopsis thaliana)

Lipid-related gene in the LIPID MAPS Proteome Database (LMP011423). Gene ID 834630. UniProt Q94CD5.

Synonyms: ATAPG7; ATATG7; ATG7; AUTOPHAGY 7; AUTOPHAGY-RELATED 7; K15I22.10; K15I22_10
Alternate names: ubiquitin-like modifier-activating enzyme atg7
Function: E1-like activating enzyme involved in the 2 ubiquitin- like systems required for cytoplasm to vacuole transport (Cvt) and autophagy. Activates ATG12 for its conjugation with ATG5 and ATG8 for its conjugation with phosphatidylethanolamine. Both systems are needed for the ATG8 association to Cvt vesicles and autophagosomes. Involved in the senescence process. {ECO:0000269 PubMed:12070171}.
Similarity: Belongs to the ATG7 family. {ECO:0000305}.
Subunit: Homodimer. Interacts with ATG8 through a thioester bond between Cys-558 and the C-terminal glycine of ATG8 and with ATG12 through a thioester bond between Cys-558 and the C-terminal glycine of ATG12. Interacts also with ATG3 (By similarity). {ECO:0000250}.
Tissue Specificity: Constitutively expressed (at protein level). {ECO:0000269 PubMed:12070171}.
KEGG pathways: Regulation of autophagy
GO function: Atg8 activating enzyme (ISS)
GO process: autophagy (ISS); defense response to fungus (IEP); leaf senescence (IMP); protein lipidation (ISS); protein transport (IEA)
GO component: cytosol (IDA)
Domains: Molybdenum cofactor biosynthesis, MoeB; NAD(P)-binding domain; UBA/THIF-type NAD/FAD binding fold; Ubiquitin-like modifier-activating enzyme Atg7